Pathway: glycerophospholipid metabolism
Organism: Photobacterium profundum (strain SS9)

Class: Membrane lipid metabolism

Member: Glycerol-3-phosphate dehydrogenase [NAD(P)+], gene gpsA (PBPRA0227), UniProt Q6LVK9, EC 1.1.1.94
  dihydroxyacetone phosphate + NADH + H(+) => sn-glycerol 3-phosphate + NAD(+) [RHEA:11092]
  dihydroxyacetone phosphate + NADPH + H(+) => sn-glycerol 3-phosphate + NADP(+) [RHEA:11096]
  Location: Cytoplasm
  Function: Catalyzes the reduction of the glycolytic intermediate dihydroxyacetone phosphate (DHAP) to sn-glycerol 3-phosphate (G3P), the key precursor for phospholipid synthesis.
  Evidence for the pathway: by sequence model
